Organism: Escherichia coli (strain ATCC 8739 / DSM 1576 / NBRC 3972 / NCIMB 8545 / WDCM 00012 / Crooks)

Sub-pathway: L-isoleucine from 2-oxobutanoate
Step 2 of 4: Ketol-acid reductoisomerase (NADP(+)), gene ilvC (EcolC_4228), UniProt B1IWC4, EC 1.1.1.86
  (2R)-2,3-dihydroxy-3-methylbutanoate + NADP(+) = (2S)-2-acetolactate + NADPH + H(+) [RHEA:22068]
  (2R,3R)-2,3-dihydroxy-3-methylpentanoate + NADP(+) = (S)-2-ethyl-2-hydroxy-3-oxobutanoate + NADPH + H(+) [RHEA:13493]
  Cofactors: Mg(2+)
  Evidence for the pathway: by sequence model
Step 3 of 4: Dihydroxy-acid dehydratase, gene ilvD (EcolC_4231), UniProt B1IWX5, EC 4.2.1.9
  (2R)-2,3-dihydroxy-3-methylbutanoate => 3-methyl-2-oxobutanoate + H2O [RHEA:24809]
  (2R,3R)-2,3-dihydroxy-3-methylpentanoate => (S)-3-methyl-2-oxopentanoate + H2O [RHEA:27694]
  Cofactors: [2Fe-2S] cluster, Mg(2+)
  Evidence for the pathway: by sequence model

Pathway: L-isoleucine biosynthesis (amino-acid biosynthesis) in Escherichia coli (strain ATCC 8739 / DSM 1576 / NBRC 3972 / NCIMB 8545 / WDCM 00012 / Crooks).
